Curated chemical-gene interactions, Comparative Toxicogenomics Database
Organism: Homo sapiens

The compound results in increased expression of protein:
- H2AX (PMID 39949800)

The compound results in decreased expression of protein:
- TYMS (PMID 39949800)

Interactions in context:
- benzyloxycarbonylleucyl-leucyl-leucine aldehyde inhibits the reaction [the compound results in decreased expression of TYMS protein] (PMID 39949800)

Effects on cell and tissue processes:
- Cycloheximide affects the reaction [the compound results in increased negative regulation of cell population proliferation], in Hep G2 Cells (PMID 39949800)
- Cycloheximide affects the reaction [the compound results in increased negative regulation of cell population proliferation], in Liver, Tumor Cells, Cultured (PMID 39949800)
- Fluorouracil affects the reaction [the compound results in increased negative regulation of cell population proliferation], in Hep G2 Cells (PMID 39949800)
- Fluorouracil affects the reaction [the compound results in increased negative regulation of cell population proliferation], in Liver, Tumor Cells, Cultured (PMID 39949800)
- the compound results in increased negative regulation of cell population proliferation, in Hep G2 Cells (PMID 39949800)
- the compound results in increased negative regulation of cell population proliferation, in Liver, Tumor Cells, Cultured (PMID 39949800)
- TYMS affects the reaction [the compound results in increased negative regulation of cell population proliferation], in Hep G2 Cells (PMID 39949800)
- TYMS affects the reaction [the compound results in increased negative regulation of cell population proliferation], in Liver, Tumor Cells, Cultured (PMID 39949800)

Compound: huachansu (MeSH C545813)
